Tissue-type plasminogen activator (gene PLAT, UniProt P00750, HMDBP01868, locus 8p12); also called Alteplase, Reteplase, Tissue-type plasminogen activator chain A, Tissue-type plasminogen activator chain B, t-PA, t-plasminogen activator, tPA

Organism: Homo sapiens
Type: enzyme
EC: 3.4.21.68
Location: Secreted; extracellular space
General function: Involved in serine-type endopeptidase activity
Specific function: Converts the abundant, but inactive, zymogen plasminogen to plasmin by hydrolyzing a single Arg-Val bond in plasminogen. By controlling plasmin-mediated proteolysis, it plays an important role in tissue remodeling and degradation, in cell migration and many other physiopathological events. Play a direct role in facilitating neuronal migration
Domains: Trypsin (PF00089), Kringle (PF00051), EGF (PF00008), fn1 (PF00039)

Associated metabolites:
Iloprost (PMID 1370924, 1689620, 1717784, 1726988, 17510465)

Pathways:
Acenocoumarol Action Pathway (SMP00269); Alteplase Action Pathway (SMP00280); Aminocaproic Acid Action Pathway (SMP00286); Anistreplase Action Pathway (SMP00281); Aprotinin Action Pathway (SMP00288); Ardeparin Action Pathway (SMP00275); Argatroban Action Pathway (SMP00276); Bivalirudin Action Pathway (SMP00277); Coagulation (SMP00586); Dicoumarol Action Pathway (SMP00656); Dicumarol Action Pathway (SMP00270); Enoxaparin Action Pathway (SMP00272); Fondaparinux Action Pathway (SMP00273); Heparin Action Pathway (SMP00274); Lepirudin Action Pathway (SMP00278); Phenindione Action Pathway (SMP00655); Phenprocoumon Action Pathway (SMP00271); Reteplase Action Pathway (SMP00285); Streptokinase Action Pathway (SMP00282); Tenecteplase Action Pathway (SMP00283); Tranexamic Acid Action Pathway (SMP00287); Urokinase Action Pathway (SMP00284); Warfarin Action Pathway (SMP00268); Ximelagatran Action Pathway (SMP00279)

Gene Ontology:
Component: extracellular region
Function: peptidase activity; peptidase activity, acting on l-amino acid peptides; endopeptidase activity; serine-type endopeptidase activity; hydrolase activity; catalytic activity
Process: proteolysis; protein metabolic process; macromolecule metabolic process; metabolic process

References:
PMID 14702039, PMID 15489334, PMID 14759258, PMID 11384978, PMID 6337343, PMID 6089198, PMID 3009482, PMID 3090401, PMID 2824147, PMID 3133640, PMID 2107528, PMID 3161893, PMID 1368681, PMID 6682760, PMID 6433976, PMID 6572897, PMID 2513186, PMID 1900431, PMID 1645336, PMID 2558718, PMID 1901789, PMID 1762144, PMID 1310033, PMID 1602484, PMID 7582899, PMID 8613982, PMID 9305622